Pathway: 1-deoxy-D-xylulose 5-phosphate biosynthesis
Organism: Glaesserella parasuis serovar 5 (strain SH0165) (Haemophilus parasuis)

Class: Metabolic intermediate biosynthesis

Sub-pathway: 1-deoxy-D-xylulose 5-phosphate from D-glyceraldehyde 3-phosphate and pyruvate
Step 1 of 1: 1-deoxy-D-xylulose-5-phosphate synthase, gene dxs (HAPS_0107), UniProt B8F3A4, EC 2.2.1.7
  D-glyceraldehyde 3-phosphate + pyruvate + H(+) = 1-deoxy-D-xylulose 5-phosphate + CO2 [RHEA:12605]
  Cofactors: Mg(2+), thiamine diphosphate
  Evidence for the pathway: by sequence model
